Target: CLUL1
Organism: Homo sapiens
Identifier: Q15846
Protein name: Clusterin-like protein 1

Regulation collected from pathway and interaction resources:
1. AR (Androgen receptor) regulates transcription of CLUL1 [HTRIdb; PMID 20610535]
2. E2F4 (Transcription factor E2F4) regulates transcription of CLUL1 [HTRIdb; PMID 17531812]
3. MYC (Myc proto-oncogene protein) induces transcription of CLUL1 [DoRothEA-A, HTRI, HTRIdb, RegNetwork, TRED, DoRothEA confidence A; PMID 12747840]

Intercellular roles and location: ecm, extracellular, intracellular, ligand, secreted